Glycan: (Gal)2 (GalNAc)1 (GlcNAc)1 (LFuc)1
KEGG glycan G07109

## Properties
Mass: 894.8
Composition: (Gal)2 (GalNAc)1 (GlcNAc)1 (LFuc)1

## Cross-references
CCSD
GlyTouCan: G03644PT
JCGGDB: JCGG-STR012959
